Reaction: 5'-deoxyadenosine + L-methionine + 2,4-divinyl protochlorophyllide a = Mg-13(1)-oxoprotoporphyrin 13-monomethyl ester + S-adenosyl-L-methionine
Mass and charge balanced.
Compounds:
- 5'-deoxyadenosine (MNXM1103313; chebi:17319), C10H13N5O3, charge 0, SMILES C[C@H]1O[C@@H](N2C=NC3=C2N=CN=C3N)[C@H](O)[C@@H]1O
- L-methionine (MNXM738804; chebi:57844), C5H11NO2S, charge 0, SMILES CSCC[C@H]([NH3+])C(=O)[O-]
- 2,4-divinyl protochlorophyllide a (MNXM741306; chebi:30619), C35H30MgN4O5, charge 0, SMILES C=CC1=C(C)C2=CC3=[N+]4C(=C5C6=C(C(=O)[C@@H]5C(=O)OC)C(C)=C5C=C7C(C=C)=C(C)C8=[N+]7[Mg-2]4(N2C1=C8)N56)C(CCC(=O)O)=C3C
- Mg-13(1)-oxoprotoporphyrin 13-monomethyl ester (MNXM1352; chebi:60490), C35H31MgN4O5, charge -1, SMILES C=CC1=C(C)C2=CC3=[N+]4C(=CC5=C(C(=O)CC(=O)OC)C(C)=C6C=C7C(C=C)=C(C)C8=[N+]7[Mg-2]4(N2C1=C8)N65)C(CCC(=O)[O-])=C3C
- S-adenosyl-L-methionine (MNXM1363767; chebi:59789), C15H23N6O5S, charge 1, SMILES C[S+](CC[C@H]([NH3+])C(=O)[O-])C[C@H]1O[C@@H](N2C=NC3=C2N=CN=C3N)[C@H](O)[C@@H]1O

The same reaction in each source database:
- KEGG: 13(1)-Oxo-magnesium-protoporphyrin IX 13-monomethyl ester + S-Adenosyl-L-methionine <=> Divinylprotochlorophyllide + 5'-Deoxyadenosine + L-Methionine

Names: magnesium-protoporphyrin-IX 13-monomethyl ester,S-adenosyl-L-methionine:H2O oxidoreductase (hydroxylating); anaerobic magnesium-protoporphyrin IX monomethyl ester cyclase
EC numbers: 1.21.98.3 (anaerobic magnesium-protoporphyrin IX monomethyl ester cyclase)
Source identifiers: KEGG R06270
MetaNetX MNXR151336
